Axitirome (USAN/INN)
KEGG drug D03018

## Properties
  Formula: C25H24FNO6
  Exact mass: 453.1588
  Mol weight: 453.46

## Efficacy
  Antihyperlipidemic

## Comment
  Thyroid hormone mimetic
  Hypolipidemic

## Cross-references
  CAS: 156740-57-7
  PubChem: 17397174
  LigandBox: D03018
